EC 2.4.1.330: beta-D-glucosyl crocetin beta-1,6-glucosyltransferase

Other names: UGT94E5
Class: Transferases (EC 2.-.-.-) > Glycosyltransferases (EC 2.4.-.-) > Hexosyltransferases (EC 2.4.1.-)
Reaction catalysed:
- beta-D-glucosyl crocetin + UDP-alpha-D-glucose = beta-D-gentiobiosyl crocetin + UDP + H(+)
- bis(beta-D-glucosyl) crocetin + UDP-alpha-D-glucose = beta-D-gentiobiosyl beta-D-glucosyl crocetin + UDP + H(+)
- beta-D-gentiobiosyl beta-D-glucosyl crocetin + UDP-alpha-D-glucose = bis(beta-D-gentiobiosyl) crocetin + UDP + H(+)
Rhea reactions: bis(beta-D-glucosyl) crocetin + UDP-alpha-D-glucose = beta-D-gentiobiosyl beta-D-glucosyl crocetin + UDP + H(+) (RHEA:30899); beta-D-gentiobiosyl beta-D-glucosyl crocetin + UDP-alpha-D-glucose = bis(beta-D-gentiobiosyl) crocetin + UDP + H(+) (RHEA:38859); beta-D-glucosyl crocetin + UDP-alpha-D-glucose = beta-D-gentiobiosyl crocetin + UDP + H(+) (RHEA:42388)
Comments:
- The enzyme, characterized from the plant Gardenia jasminoides, adds a glucose to several crocetin glycosyl esters, but not to crocetin (cf. EC 2.4.1.271).

Swiss-Prot proteins (1 in 1 organisms):
- Gardenia jasminoides (Cape jasmine) (Gardenia augusta): UGT94E5 (F8WKW8)
